# Estradiol acetate Predicted Metabolism Pathway (SMP0174628)

Organism: Homo sapiens
Category: Metabolic

## Description
Metabolites of Estradiol acetate are predicted with biotransformer.

## Proteins
Cytochrome P450 1A2 (CYP1A2, P05177)

## Compounds and other labels in the diagram
Estradiol; Liver

## References
PMID 35536252, PMID 2575218, PMID 3755823, PMID 3462722